Curated chemical-gene interactions, Comparative Toxicogenomics Database
Organism: Homo sapiens

The compound results in decreased activity of protein:
- ABCG2 (PMID 32305507)

The compound analog results in increased degradation of protein:
- AKT1 (PMID 20711301)

The compound results in increased expression of mRNA:
- CD38 (PMID 11853877)

The compound results in increased expression of protein:
- CD38 (PMID 11853877)

The compound results in decreased expression of protein:
- CDH2 (PMID 11853877)

Interactions in context:
- the compound inhibits the reaction [5-Methoxypsoralen results in decreased activity of ABCG2 protein] (PMID 29079042)
- the compound inhibits the reaction [[5-Methoxypsoralen results in decreased activity of ABCG2 protein] which results in decreased export of and results in increased abundance of Mitoxantrone] (PMID 29079042)
- the compound inhibits the reaction [ABCG2 protein results in increased uptake of lucifer yellow] (PMID 32305507)
- the compound inhibits the reaction [Methoxsalen results in decreased activity of ABCG2 protein] (PMID 29079042)
- the compound inhibits the reaction [[Methoxsalen results in decreased activity of ABCG2 protein] which results in decreased export of and results in increased abundance of Mitoxantrone] (PMID 29079042)
- [the compound results in decreased activity of ABCG2 protein] which results in decreased export of Mitoxantrone (PMID 38367674)
- the compound inhibits the reaction [SLC22A8 protein results in increased uptake of 4-carboxyfluorescein] (PMID 38280639)

Effects on cell and tissue processes:
- the compound inhibits the reaction [Calcimycin results in increased apoptotic DNA fragmentation], in HL-60 Cells (PMID 8231252)
- the compound results in decreased apoptotic DNA fragmentation, in HL-60 Cells (PMID 8231252)
- the compound results in increased apoptotic DNA fragmentation, in HL-60 Cells (PMID 8231252)
- the compound promotes the reaction [Arsenic Trioxide results in increased apoptotic process], in A549 Cells (PMID 29274627)
- the compound inhibits the reaction [APP protein modified form results in increased cell death], in Cell Line, Tumor (PMID 19138859)
- the compound promotes the reaction [Arsenic Trioxide results in decreased cell growth], in A549 Cells (PMID 29274627)
- the compound promotes the reaction [Arsenic Trioxide results in decreased cell population proliferation], in A549 Cells (PMID 29274627)
- the compound results in decreased cell population proliferation, in HL-60 Cells (PMID 8231252)
- the compound inhibits the reaction [Tretinoin results in increased neuron projection extension], in Cell Line, Tumor (PMID 19138859)
- the compound inhibits the reaction [Estrogens promotes the reaction [Etoposide results in increased nucleic acid phosphodiester bond hydrolysis]], in Breast, Cell Line, Tumor (PMID 2825970)
- the compound results in increased positive regulation of granulocyte differentiation, in HL-60 Cells (PMID 33609515)
- the compound promotes the reaction [Arsenic Trioxide results in increased reactive oxygen species biosynthetic process], in A549 Cells (PMID 29274627)

Compound: Novobiocin (MeSH D009675)
